Pathway figure: Men operon in E
Paper: Computational Identification of Operons in Microbial Genomes. Yu Zheng, et al. Genome Res. 2002 Aug;12(8):1221-1230. PMC186635, F2

Caption: Men operon in E. coli. Part of the ubiquinone biosynthetic pathway is shown on the left. The genomic region containing this operon is shown on the right. Inside the enzyme nodes (rectangle) of the pathway, the names of the matched genes are shown in brackets, e.g., b2264 encodes a bifunctional protein with two enzymatic activities (). The gene filled with gray (b2263) encodes a product that is currently annotated as a hypothetical protein.
